cyclohexylisocyanate
Rattus norvegicus, Comparative Toxicogenomics Database, MeSH C000536

Interactions in context:
- [cobaltous chloride results in increased activity of HIF1A protein] which results in decreased susceptibility to cyclohexylisocyanate (PMID 14980978)
